LINC01523 (Homo sapiens): relations recorded in Comparative Toxicogenomics Database

LINC01523 is affected by 17beta-estradiol [PMID 31614463].